Curated chemical-gene interactions, Comparative Toxicogenomics Database
Organism: Mus musculus

The compound results in decreased expression of mRNA:
- Cish, Inhba (PMID 15618236)

The compound results in increased expression of mRNA:
- Egr1, Junb (PMID 15618236)

The compound results in decreased expression of protein:
- Egfr (PMID 15618236)

Interactions in context:
- the compound promotes the reaction [Lipopolysaccharides results in increased activity of NFKB1 protein] (PMID 17015962)

Compound: 4-nitrotoluene (MeSH C017572)
